Text mining of the figure suggests these Homo sapiens genes: STS, HSD17B3, CYP17A1, AKR1C3, HSD17B2, SRD5A1, HSD17B10, RDH5, AKR1C2

Caption: The pathways of androgen biosynthesis. In the classical pathway (solid gray arrow), C21 precursors (pregnenolone and progesterone) are converted to the C19 adrenal androgens DHEA and androstenedione (AED) by the sequential hydroxylase and lyase activity of CYP17A1. DHEA and AED are converted to testosterone by a series of reactions involving the activity of HSD3B1 and 2, HSD17B3 and AKR1C3 enzymes. Testosterone is converted to the potent androgen DHT by the activity of SRD5A1 and 2. Oxida-tive 3 α-HSD enzymes (including HSD17B6 (RL-HSD), HSD17B10, HSD17B13 (DHRS9), RODH4 and RDH5) can act to inhibit the pre-receptor catabolism of DHT. An alternative pathway (short gray arrows) has also been proposed in which C21 precursors are first acted upon by SRD5A and the reductive activity of AKR1C2, followed by CYP17A1, HSD17B3 and subsequent oxidation to DHT Adapted from Mostaghel EA, Nelson PS. Intracrine androgen metabolism in prostate cancer progression: mechanisms of castration resistance and therapeutic implications. Best Pract Res Clin Endocrinol Me-tab. 2008;22:243, with permission (pending).
Paper: Resistance to CYP17A1 inhibition with abiraterone in castration resistant prostate cancer: Induction of steroidogenesis and androgen receptor splice variants. Elahe A. Mostaghel, et al. Clin Cancer Res. ;17(18):5913-5925. PMC3184252, Figure 6
Pathway figure: Pathways of androgen biosynthesis
